# The Pore-forming Lipopeptide Iturin (Iturin) Family (TC 1.D.83)

Transporter Classification Database family. Class 1: Channels/Pores; subclass 1.D: Non-Ribosomally Synthesized Channels.

The Pore-forming Lipopeptide Iturin (Iturin) Family Iturins are membeers of a family of lipopeptides extracted from the culture media of various strains of Bacillus subtilis. These amphiphilic compounds are characterized by a peptide ring of seven amino acid residues including an invariable D-Tyr2, with the constant chiral sequence LDDLLDL closed by a C14-C17 aliphatic β-amino acid. They exhibit strong antifungal activities against a wide variety of pathogenic yeasts and fungi, but their antibacterial activities are restricted to some bacteria such as Micrococcus luteus (Maget-Dana and Peypoux 1994). The biological activities of the iturin lipopeptides are modulated by the primary structure of the peptide cycle as illustrated by the methylation of the D-Tyr2 residue which dramatically decreases the activities, or by the inversion of the two adjacent Ser6-Asn7 residues, which makes mycosubtilin more active than iturin A. The antifungal activity is related to the interaction of the iturin lipopeptides with the cytoplasmic membrane of target cells, the K+ permeability of which is greatly increased. The ability of iturins to increase the cell membrane permeability is due to the formation of ion-conducting pores, the characteristics of which depend both on the lipid composition of the membrane and on the structure of the peptide cycle. From monolayer experiments, it has been suggested that these ionic pores are the consequences of the presence of aggregates (lipopeptide aggregates or lipopeptide/phospholipid complex aggregates) in the phospholipid membrane. It has also been shown that, when active, iturins interact strongly with sterols, forming lipopeptide/cholesterol complexes. Therefore, the biologically efficient structures might be ternary structures: iturin/phospholipid/sterol (Maget-Dana and Peypoux 1994).